rhto: Terpenoid backbone biosynthesis
Organism: Rhodotorula toruloides
35 reactions and 14 genes.

1. acetyl-CoA C-acetyltransferase (r_0103), EC 2.3.1.9
   2 acetyl-CoA -> acetoacetyl-CoA + CoA  (cytoplasm)
   Genes: RHTO_00476 or RHTO_02048 or RHTO_02848 or RHTO_07118
   Note: Included by getModelFromHomology

2. hydroxymethylglutaryl CoA synthase (r_0559), EC 2.3.3.10
   acetoacetyl-CoA + acetyl-CoA + H2O -> 3-hydroxy-3-methylglutaryl-CoA + CoA + H+  (cytoplasm)
   Genes: RHTO_02305
   Note: Included by getModelFromHomology

3. hydroxymethylglutaryl CoA reductase (r_0558), EC 1.1.1.34
   3-hydroxy-3-methylglutaryl-CoA + 2 H+ + 2 NADPH -> (R)-mevalonate + CoA + 2 NADP(+)  (cytoplasm)
   Genes: RHTO_04045
   Note: Included by getModelFromHomology

4. mevalonate kinase (atp) (r_0735), EC 2.7.1.36
   (R)-mevalonate + ATP -> (R)-5-phosphomevalonic acid + ADP + H+  (cytoplasm)
   Genes: RHTO_02122
   Note: Identified by MENECO to produce biomass components

5. phosphomevalonate kinase (r_0904), EC 2.7.4.2
   (R)-5-phosphomevalonic acid + ATP -> (R)-5-diphosphomevalonic acid + ADP  (cytoplasm)
   Genes: RHTO_02073
   Note: Included by getModelFromHomology

6. mevalonate pyrophoshate decarboxylase (r_0739), EC 4.1.1.33
   (R)-5-diphosphomevalonic acid + ATP -> ADP + CO2 + isopentenyl diphosphate + phosphate  (cytoplasm)
   Genes: RHTO_06005
   Note: Included by getModelFromHomology

7. dimethylallyltranstransferase (r_0355), EC 2.5.1.1, 2.5.1.10
   isopentenyl diphosphate + prenyl diphosphate(3-) -> diphosphate + geranyl diphosphate  (cytoplasm)
   Genes: RHTO_01660
   Note: Included by getModelFromHomology

8. geranyltranstransferase (r_0462), EC 2.5.1.1, 2.5.1.10
   geranyl diphosphate + isopentenyl diphosphate -> farnesyl diphosphate + diphosphate  (cytoplasm)
   Genes: RHTO_01660
   Note: Included by getModelFromHomology

9. farnesyltranstransferase (r_0373), EC 2.5.1.-, 2.5.1.1, 2.5.1.10, 2.5.1.29
   farnesyl diphosphate + isopentenyl diphosphate -> geranylgeranyl diphosphate + diphosphate  (cytoplasm)
   Genes: RHTO_01660 or RHTO_02504
   Note: Included by getModelFromHomology

10. isopentenyl-diphosphate D-isomerase (r_0667), EC 5.3.3.2
   isopentenyl diphosphate <-> prenyl diphosphate(3-)  (cytoplasm)
   Genes: RHTO_05138
   Note: Included by getModelFromHomology

11. mevalonate kinase (ctp) (r_0736), EC 2.7.1.36
   (R)-mevalonate + CTP -> (R)-5-phosphomevalonic acid + CDP + H+  (cytoplasm)
   Genes: RHTO_02122
   Note: Identified by MENECO to produce biomass components

12. mevalonate kinase (gtp) (r_0737), EC 2.7.1.36
   (R)-mevalonate + GTP -> (R)-5-phosphomevalonic acid + GDP + H+  (cytoplasm)
   Genes: RHTO_02122
   Note: Identified by MENECO to produce biomass components

13. mevalonate kinase (UTP) (r_0738), EC 2.7.1.36
   (R)-mevalonate + UTP -> (R)-5-phosphomevalonic acid + H+ + UDP  (cytoplasm)
   Genes: RHTO_02122
   Note: Identified by MENECO to produce biomass components

14. acetyl-CoA C-acetyltransferase (r_0104), EC 2.3.1.9
   2 acetyl-CoA -> acetoacetyl-CoA + CoA  (mitochondrion)
   Genes: RHTO_00476 or RHTO_02048 or RHTO_02848 or RHTO_07118
   Note: Included by getModelFromHomology

15. hydroxymethylglutaryl CoA synthase (r_0560), EC 2.3.3.10
   acetoacetyl-CoA + acetyl-CoA + H2O -> 3-hydroxy-3-methylglutaryl-CoA + CoA + H+  (mitochondrion)
   Genes: RHTO_02305
   Note: Included by getModelFromHomology

16. cis-prenyltransferase step 01 (r_0281), EC 2.5.1.87
   farnesyl diphosphate + isopentenyl diphosphate -> diphosphate + geranylgeranyl diphosphate  (lipid particle)
   Genes: RHTO_05050
   Note: Included by getModelFromHomology

17. cis-prenyltransferase step 02 (r_0282), EC 2.5.1.87
   geranylgeranyl diphosphate + isopentenyl diphosphate -> diphosphate + pentaprenyl diphosphate  (lipid particle)
   Genes: RHTO_05050
   Note: Included by getModelFromHomology

18. cis-prenyltransferase step 03 (r_0283), EC 2.5.1.87
   isopentenyl diphosphate + pentaprenyl diphosphate -> diphosphate + hexaprenyl diphosphate  (lipid particle)
   Genes: RHTO_05050
   Note: Included by getModelFromHomology

19. cis-prenyltransferase step 04 (r_0284), EC 2.5.1.87
   hexaprenyl diphosphate + isopentenyl diphosphate -> diphosphate + heptaprenyl diphosphate  (lipid particle)
   Genes: RHTO_05050
   Note: Included by getModelFromHomology

20. cis-prenyltransferase step 05 (r_0285), EC 2.5.1.87
   heptaprenyl diphosphate + isopentenyl diphosphate -> diphosphate + octaprenyl diphosphate  (lipid particle)
   Genes: RHTO_05050
   Note: Included by getModelFromHomology

21. cis-prenyltransferase step 06 (r_0286), EC 2.5.1.87
   isopentenyl diphosphate + octaprenyl diphosphate -> diphosphate + nonaprenyl diphosphate  (lipid particle)
   Genes: RHTO_05050
   Note: Included by getModelFromHomology

22. cis-prenyltransferase step 07 (r_0287), EC 2.5.1.87
   isopentenyl diphosphate + nonaprenyl diphosphate -> decaprenyl diphosphate + diphosphate  (lipid particle)
   Genes: RHTO_05050
   Note: Included by getModelFromHomology

23. cis-prenyltransferase step 08 (r_0288), EC 2.5.1.87
   decaprenyl diphosphate + isopentenyl diphosphate -> diphosphate + undecaprenyl diphosphate  (lipid particle)
   Genes: RHTO_05050
   Note: Included by getModelFromHomology

24. cis-prenyltransferase step 09 (r_0289), EC 2.5.1.87
   isopentenyl diphosphate + undecaprenyl diphosphate -> diphosphate + dodecaprenyl diphosphate  (lipid particle)
   Genes: RHTO_05050
   Note: Included by getModelFromHomology

25. cis-prenyltransferase step 10 (r_0290), EC 2.5.1.87
   dodecaprenyl diphosphate + isopentenyl diphosphate -> diphosphate + tridecaprenyl diphosphate  (lipid particle)
   Genes: RHTO_05050
   Note: Included by getModelFromHomology

26. cis-prenyltransferase step 11 (r_0291), EC 2.5.1.87
   isopentenyl diphosphate + tridecaprenyl diphosphate -> diphosphate + tetradecaprenyl diphosphate  (lipid particle)
   Genes: RHTO_05050
   Note: Included by getModelFromHomology

27. cis-prenyltransferase step 12 (r_0292), EC 2.5.1.87
   isopentenyl diphosphate + tetradecaprenyl diphosphate -> diphosphate + pentadecaprenyl diphosphate  (lipid particle)
   Genes: RHTO_05050
   Note: Included by getModelFromHomology

28. cis-prenyltransferase step 13 (r_0293), EC 2.5.1.87
   isopentenyl diphosphate + pentadecaprenyl diphosphate -> diphosphate + hexadecaprenyl diphosphate  (lipid particle)
   Genes: RHTO_05050
   Note: Included by getModelFromHomology

29. cis-prenyltransferase step 14 (r_0294), EC 2.5.1.87
   hexadecaprenyl diphosphate + isopentenyl diphosphate <-> diphosphate + heptadecaprenyl diphosphate  (lipid particle)
   Genes: RHTO_05050
   Note: Included by getModelFromHomology

30. cis-prenyltransferase step 15 (r_0295), EC 2.5.1.87
   heptadecaprenyl diphosphate + isopentenyl diphosphate <-> diphosphate + octadecaprenyl diphosphate  (lipid particle)
   Genes: RHTO_05050
   Note: Included by getModelFromHomology

31. cis-prenyltransferase step 16 (r_0296), EC 2.5.1.87
   isopentenyl diphosphate + octadecaprenyl diphosphate -> diphosphate + nonadecaprenyl diphosphate  (lipid particle)
   Genes: RHTO_05050
   Note: Included by getModelFromHomology

32. cis-prenyltransferase step 17 (r_0297), EC 2.5.1.87
   isopentenyl diphosphate + nonadecaprenyl diphosphate -> diphosphate + icosaprenyl diphosphate  (lipid particle)
   Genes: RHTO_05050
   Note: Included by getModelFromHomology

33. cis-prenyltransferase step 18 (r_0298), EC 2.5.1.87
   icosaprenyl diphosphate + isopentenyl diphosphate -> diphosphate + henicosaprenyl diphosphate  (lipid particle)
   Genes: RHTO_05050
   Note: Included by getModelFromHomology

34. cis-prenyltransferase step 19 (r_0299), EC 2.5.1.87
   henicosaprenyl diphosphate + isopentenyl diphosphate -> diphosphate + docosaprenyl diphosphate  (lipid particle)
   Genes: RHTO_05050
   Note: Included by getModelFromHomology

35. trans-pentaprenyltranstransferase (r_1047), EC 2.5.1.-
   isopentenyl diphosphate + pentaprenyl diphosphate -> diphosphate + hexaprenyl diphosphate  (mitochondrion)
   Genes: RHTO_00464
   Note: Included by getModelFromHomology